EC 6.1.1.1, tyrosine---tRNA ligase (SABIO-RK enzyme)
Other names: L-tyrosine:tRNATyr ligase (AMP-forming)
Class: Ligases > Forming carbon-oxygen bonds > Ligases forming aminoacyl-tRNA and related compounds

Reactions measured:
- ATP + L-Tyrosine + tRNA(Tyr) <-> Diphosphate + AMP + L-Tyrosyl-tRNA(Tyr)
- ATP + tRNA(Tyr) + L-beta-(5-Hydroxy-2-pyridyl)-alanine <-> Diphosphate + AMP + L-beta-(5-Hydroxy-2-pyridyl)-alanyl-tRNATyr
- ATP + L-Tyrosine <-> Diphosphate + Tyrosyl adenylate
- ATP + L-Tyrosine + tRNA(Tyr) minihelix <-> Diphosphate + AMP + L-Tyrosyl-tRNA(Tyr) minihelix